Organism: Neisseria meningitidis serogroup C / serotype 2a (strain ATCC 700532 / DSM 15464 / FAM18)

Sub-pathway: 7,8-dihydroneopterin triphosphate from GTP
Step 1 of 1: GTP cyclohydrolase FolE2, gene folE2 (NMC0755), UniProt A1KT61, EC 3.5.4.16
  GTP + H2O = 7,8-dihydroneopterin 3'-triphosphate + formate + H(+) [RHEA:17473]
  Evidence for the pathway: by sequence model

Pathway: 7,8-dihydroneopterin triphosphate biosynthesis (cofactor biosynthesis) in Neisseria meningitidis serogroup C / serotype 2a (strain ATCC 700532 / DSM 15464 / FAM18).
